Organism: Homo sapiens

Complexes listed under this subunit:
1. [this subunit] x2 [PDB; PDB:8tlk]

Subunit: CDCA7